Curated chemical-gene interactions, Comparative Toxicogenomics Database (part 4 of 5)
Organism: Mus musculus

- Simvastatin inhibits the reaction [[the compound affects dopamine uptake] which results in decreased uptake of Dopamine], in Embryo, Mammalian, Mesencephalon, Cells, Cultured (PMID 30769001)
- Quercetin inhibits the reaction [the compound results in decreased exploration behavior] (PMID 35822592)
- the compound affects exploration behavior (PMID 35589691)
- the compound results in decreased exploration behavior (PMID 35822592)
- the compound results in decreased female pregnancy, in Genitalia, Female (PMID 32937126)
- exoenzyme C3, Clostridium botulinum inhibits the reaction [the compound results in increased filamentous actin], in Embryo, Mammalian, Mesencephalon, Cells, Cultured (PMID 30769001)
- the compound results in increased filamentous actin, in Embryo, Mammalian, Mesencephalon, Cells, Cultured (PMID 30769001)
- AGT protein promotes the reaction [the compound results in decreased glutathione biosynthetic process], in Brain, Cell Line, Tumor (PMID 25446015)
- CGP 42112A inhibits the reaction [AGT protein promotes the reaction [the compound results in decreased glutathione biosynthetic process]], in Brain, Cell Line, Tumor (PMID 25446015)
- Curcumin inhibits the reaction [[the compound affects glutathione biosynthetic process] which results in decreased abundance of Glutathione], in Cerebellum (PMID 31714633)
- PD 123319 inhibits the reaction [CGP 42112A inhibits the reaction [AGT protein promotes the reaction [the compound results in decreased glutathione biosynthetic process]]], in Brain, Cell Line, Tumor (PMID 25446015)
- the compound affects glutathione biosynthetic process, in Cerebellum (PMID 31714633)
- [the compound affects glutathione biosynthetic process] which results in decreased abundance of Glutathione, in Cerebellum (PMID 31714633)
- the compound results in decreased glutathione biosynthetic process, in Brain (PMID 25481089)
- the compound results in decreased glutathione biosynthetic process, in Brain, Cell Line, Tumor (PMID 25446015)
- 7-Ala-angiotensin (1-7) inhibits the reaction [angiotensin I (1-7) inhibits the reaction [the compound affects glutathione metabolic process]], in Brain, Neurons, Cell Line (PMID 29665408)
- 7-Ala-angiotensin (1-7) inhibits the reaction [angiotensin I (1-7) inhibits the reaction [[the compound affects glutathione metabolic process] which results in decreased abundance of Glutathione]], in Brain, Neurons, Cell Line (PMID 29665408)
- angiotensin I (1-7) inhibits the reaction [the compound affects glutathione metabolic process], in Brain, Neurons, Cell Line (PMID 29665408)
- angiotensin I (1-7) inhibits the reaction [[the compound affects glutathione metabolic process] which results in decreased abundance of Glutathione], in Brain, Neurons, Cell Line (PMID 29665408)
- carbidopa, levodopa drug combination inhibits the reaction [[the compound affects glutathione metabolic process] which results in decreased abundance of Glutathione], in Brain (PMID 31820278)
- [Curcumin co-treated with Niacin co-treated with ZM 241385] inhibits the reaction [[the compound affects glutathione metabolic process] which results in decreased abundance of Glutathione], in Brain (PMID 31820278)
- Curcumin inhibits the reaction [[the compound affects glutathione metabolic process] which results in decreased abundance of Glutathione], in Brain (PMID 31820278)
- Niacin inhibits the reaction [[the compound affects glutathione metabolic process] which results in decreased abundance of Glutathione], in Brain (PMID 31820278)
- the compound affects glutathione metabolic process, in Brain, Neurons, Cell Line (PMID 29665408)
- the compound affects glutathione metabolic process, in Brain (PMID 31820278)
- [the compound affects glutathione metabolic process] which results in decreased abundance of Glutathione, in Brain, Neurons, Cell Line (PMID 29665408)
- [the compound affects glutathione metabolic process] which results in decreased abundance of Glutathione, in Brain (PMID 31820278)
- ZM 241385 inhibits the reaction [[the compound affects glutathione metabolic process] which results in decreased abundance of Glutathione], in Brain (PMID 31820278)
- the compound inhibits the reaction [Aminooxyacetic Acid promotes the reaction [[Glucose results in increased glycerol-3-phosphate metabolic process] which results in increased abundance of Glyceraldehyde 3-Phosphate metabolite]], in Liver, Hepatocytes, Cells, Cultured (PMID 31974165)
- the compound inhibits the reaction [[Glucose co-treated with Ethanol] results in increased glycerol-3-phosphate metabolic process], in Liver, Hepatocytes, Cells, Cultured (PMID 31974165)
- the compound inhibits the reaction [[[Glucose co-treated with Ethanol] results in increased glycerol-3-phosphate metabolic process] which results in increased abundance of alpha-glycerophosphoric acid], in Liver, Hepatocytes, Cells, Cultured (PMID 31974165)
- the compound inhibits the reaction [Glucose results in increased glycerol-3-phosphate metabolic process], in Liver, Hepatocytes, Cells, Cultured (PMID 31974165)
- the compound inhibits the reaction [[Glucose results in increased glycerol-3-phosphate metabolic process] which results in increased abundance of alpha-glycerophosphoric acid], in Liver, Hepatocytes, Cells, Cultured (PMID 31974165)
- [antimycin co-treated with the compound] results in decreased glycolytic process, in RAW 264.7 Cells (PMID 26358042)
- [antimycin co-treated with the compound] results in decreased glycolytic process, in Macrophages, Cells, Cultured (PMID 26358042)
- [the compound co-treated with Cannabidiol] results in increased heme oxygenase (decyclizing) activity, in Neurons, Cell Line, Tumor (PMID 32033040)
- [Piperonyl Butoxide results in decreased insecticide catabolic process] which results in increased susceptibility to the compound, in Hepatocytes, Cell Line, Tumor (PMID 9282833)
- the compound results in increased lactate biosynthetic process, in Neural Stem Cells (PMID 35919817)
- the compound results in increased lactate biosynthetic process from pyruvate, in Liver, Hepatocytes, Cells, Cultured (PMID 31974165)
- the compound results in decreased lactate dehydrogenase activity, in Brain (PMID 31820278)
- the compound inhibits the reaction [[Glucose affects lactate metabolic process] which results in increased abundance of Lactic Acid], in Podocytes, Cell Line, Transformed (PMID 39922521)
- Minocycline inhibits the reaction [the compound results in decreased learning], in Brain (PMID 33402167)
- pexidartinib inhibits the reaction [the compound results in decreased learning], in Brain (PMID 33402167)
- the compound results in decreased learning, in Brain (PMID 33402167)
- carbidopa, levodopa drug combination inhibits the reaction [[the compound affects lipid catabolic process] which results in increased abundance of Malondialdehyde], in Brain (PMID 31820278)
- [Curcumin co-treated with Niacin co-treated with ZM 241385] inhibits the reaction [[the compound affects lipid catabolic process] which results in increased abundance of Malondialdehyde], in Brain (PMID 31820278)
- Curcumin inhibits the reaction [[the compound affects lipid catabolic process] which results in increased abundance of Malondialdehyde], in Brain (PMID 31820278)
- Curcumin inhibits the reaction [[the compound affects lipid catabolic process] which results in increased abundance of Thiobarbituric Acid Reactive Substances], in Cerebellum (PMID 31714633)
- Niacin inhibits the reaction [[the compound affects lipid catabolic process] which results in increased abundance of Malondialdehyde], in Brain (PMID 31820278)
- the compound affects lipid catabolic process, in Cerebellum (PMID 31714633)
- the compound affects lipid catabolic process, in Brain (PMID 31820278)
- [the compound affects lipid catabolic process] which results in increased abundance of Malondialdehyde, in Brain (PMID 31820278)
- [the compound affects lipid catabolic process] which results in increased abundance of Thiobarbituric Acid Reactive Substances, in Cerebellum (PMID 31714633)
- [the compound co-treated with Particulate Matter] affects lipid catabolic process, in Substantia Nigra (PMID 33823232)
- [[the compound co-treated with Particulate Matter] affects lipid catabolic process] which results in increased abundance of Malondialdehyde, in Substantia Nigra (PMID 33823232)
- the compound results in increased lipid catabolic process, in Neural Stem Cells (PMID 35919817)
- Sirolimus inhibits the reaction [[[the compound co-treated with Particulate Matter] affects lipid catabolic process] which results in increased abundance of Malondialdehyde], in Substantia Nigra (PMID 33823232)
- ZM 241385 inhibits the reaction [[the compound affects lipid catabolic process] which results in increased abundance of Malondialdehyde], in Brain (PMID 31820278)
- AKT activator SC79 inhibits the reaction [the compound results in increased lipid oxidation], in Dopaminergic Neurons, Cells, Cultured (PMID 31342299)
- AKT activator SC79 inhibits the reaction [[the compound results in increased lipid oxidation] which results in increased abundance of Thiobarbituric Acid Reactive Substances], in Dopaminergic Neurons, Cells, Cultured (PMID 31342299)
- oleuropein inhibits the reaction [[the compound results in increased lipid oxidation] which results in increased abundance of Malondialdehyde], in Mesencephalon (PMID 36774383)
- the compound inhibits the reaction [Acetaminophen results in increased lipid oxidation], in Kidney (PMID 30099449)
- the compound inhibits the reaction [[Acetaminophen results in increased lipid oxidation] which results in increased abundance of Malondialdehyde], in Kidney (PMID 30099449)
- the compound results in increased lipid oxidation, in Mesencephalon (PMID 36774383)
- the compound results in increased lipid oxidation, in Liver (PMID 32937126)
- the compound results in increased lipid oxidation, in Dopaminergic Neurons, Cells, Cultured (PMID 31342299)
- [the compound results in increased lipid oxidation] which results in increased abundance of 4-hydroxy-2-nonenal, in Liver (PMID 32937126)
- [the compound results in increased lipid oxidation] which results in increased abundance of Malondialdehyde, in Mesencephalon (PMID 36774383)
- [the compound results in increased lipid oxidation] which results in increased abundance of Thiobarbituric Acid Reactive Substances, in Dopaminergic Neurons, Cells, Cultured (PMID 31342299)
- PANK1 mRNA alternative form affects the reaction [the compound affects locomotion involved in locomotory behavior], in Hand (PMID 35589691)
- PANK1 mRNA alternative form affects the reaction [the compound affects locomotion involved in locomotory behavior], in Foot (PMID 35589691)
- Quercetin inhibits the reaction [the compound results in decreased locomotion involved in locomotory behavior] (PMID 35822592)
- the compound affects locomotion involved in locomotory behavior (PMID 22041943)
- the compound affects locomotion involved in locomotory behavior, in Hand (PMID 35589691)
- the compound affects locomotion involved in locomotory behavior, in Foot (PMID 35589691)
- the compound results in decreased locomotion involved in locomotory behavior (PMID 35822592)
- UCP0054278 inhibits the reaction [the compound affects locomotion involved in locomotory behavior] (PMID 22041943)
- 6-hydroxy-2,5,7,8-tetramethylchroman-2-carboxylic acid inhibits the reaction [[PINK1 protein affects the susceptibility to the compound] which affects long-term synaptic depression], in Corpus Striatum, GABAergic Neurons (PMID 26916954)
- alpha-Tocopherol inhibits the reaction [[PINK1 protein affects the susceptibility to the compound] which affects long-term synaptic depression], in Corpus Striatum, GABAergic Neurons (PMID 26916954)
- Amphetamine inhibits the reaction [[PINK1 protein affects the susceptibility to the compound] which affects long-term synaptic depression], in Corpus Striatum, GABAergic Neurons (PMID 26916954)
- [PINK1 protein affects the susceptibility to the compound] which affects long-term synaptic depression, in Corpus Striatum, GABAergic Neurons (PMID 26916954)
- 6-hydroxy-2,5,7,8-tetramethylchroman-2-carboxylic acid inhibits the reaction [[PINK1 protein affects the susceptibility to the compound] which affects long-term synaptic potentiation], in Corpus Striatum, GABAergic Neurons (PMID 26916954)
- alpha-Tocopherol inhibits the reaction [[PINK1 protein affects the susceptibility to the compound] which affects long-term synaptic potentiation], in Corpus Striatum, GABAergic Neurons (PMID 26916954)
- Amphetamine inhibits the reaction [[PINK1 protein affects the susceptibility to the compound] which affects long-term synaptic potentiation], in Corpus Striatum, GABAergic Neurons (PMID 26916954)
- [PINK1 protein affects the susceptibility to the compound] which affects long-term synaptic potentiation, in Corpus Striatum, GABAergic Neurons (PMID 26916954)
- the compound affects lymphocyte homeostasis, in Blood, Lymphocytes (PMID 28903492)
- Chlorogenic Acid inhibits the reaction [the compound results in decreased memory], in Brain (PMID 36048341)
- Quercetin inhibits the reaction [the compound results in decreased memory] (PMID 35822592)
- the compound results in decreased memory (PMID 35822592)
- the compound results in decreased memory, in Brain (PMID 33402167, 36048341)
- (11R,13S,17S)-11-(1,3-benzodioxol-5-yl)-17-hydroxy-13-methyl-17-prop-1-ynyl-1,2,6,7,8,11,12,14,15,16-decahydrocyclopenta(a)phenanthren-3-one inhibits the reaction [the compound results in increased microglial cell activation], in Pars Compacta, Neurons (PMID 38960072)
- Resveratrol inhibits the reaction [the compound results in increased microglial cell activation], in Microglia, Cell Line, Transformed (PMID 34391968)
- the compound results in increased microglial cell activation, in Microglia, Cell Line, Transformed (PMID 34391968)
- the compound results in increased microglial cell activation, in Pars Compacta, Neurons (PMID 38960072)
- AKT activator SC79 inhibits the reaction [the compound results in increased mitochondrial depolarization], in Dopaminergic Neurons, Cells, Cultured (PMID 31342299)
- the compound results in increased mitochondrial depolarization, in Dopaminergic Neurons, Cells, Cultured (PMID 31342299)
- the compound results in decreased mitochondrial electron transport, NADH to ubiquinone, in RAW 264.7 Cells (PMID 26358042)
- the compound results in decreased mitochondrial electron transport, NADH to ubiquinone, in Macrophages, Cells, Cultured (PMID 26358042)
- the compound results in decreased mitochondrial electron transport, NADH to ubiquinone, in Kidney (PMID 26207612)
- the compound results in decreased mitochondrial electron transport, succinate to ubiquinone, in Liver (PMID 32937126)
- PQQ Cofactor inhibits the reaction [the compound results in decreased mitochondrial proliferation], in Mesencephalon, Neurons (PMID 32860006)
- the compound results in decreased mitochondrial proliferation, in Mesencephalon, Neurons (PMID 32860006)
- oleuropein inhibits the reaction [the compound results in decreased mitochondrial protein-transporting ATPase activity], in Mesencephalon, Mitochondria (PMID 36774383)
- the compound results in decreased mitochondrial protein-transporting ATPase activity, in Mesencephalon, Mitochondria (PMID 36774383)
- the compound affects the reaction [PARK7 protein affects mitochondrion localization], in Astrocytes, Cells, Cultured, Cell Surface Extensions (PMID 21907265)
- the compound results in decreased mitochondrion localization, in Astrocytes, Cells, Cultured (PMID 21907265)
- kaempferol inhibits the reaction [the compound results in decreased mitochondrion organization], in Embryo, Mammalian, Cerebral Cortex, Neurons, Cells, Cultured (PMID 20594614)
- the compound results in decreased mitochondrion organization, in Embryo, Mammalian, Cerebral Cortex, Neurons, Cells, Cultured (PMID 20594614)
- carbidopa, levodopa drug combination inhibits the reaction [the compound affects motor behavior] (PMID 31820278)
- Chlorogenic Acid inhibits the reaction [the compound results in decreased motor behavior], in Brain (PMID 36048341)
- [Curcumin co-treated with Niacin co-treated with ZM 241385] inhibits the reaction [the compound affects motor behavior] (PMID 31820278)
- Curcumin inhibits the reaction [the compound affects motor behavior] (PMID 31820278)
- Niacin inhibits the reaction [the compound affects motor behavior] (PMID 31820278)
- the compound affects motor behavior (PMID 31820278)
- the compound results in decreased motor behavior, in Brain (PMID 36048341)
- ZM 241385 inhibits the reaction [the compound affects motor behavior] (PMID 31820278)
- oleuropein inhibits the reaction [the compound results in decreased NADH dehydrogenase (ubiquinone) activity], in Mesencephalon, Mitochondria (PMID 36774383)
- the compound results in decreased NADH dehydrogenase (ubiquinone) activity, in Mesencephalon, Mitochondria (PMID 36774383)
- [[the compound affects the susceptibility to Arsenic Trioxide] which results in increased negative regulation of mitochondrial electron transport, NADH to ubiquinone] which results in decreased NADH oxidation, in Hepatocytes, Cell Line (PMID 29095437)
- [AGT protein co-treated with the compound] results in increased NAD(P)H oxidase H2O2-forming activity, in Brain, Cell Line, Tumor (PMID 25446015)
- CGP 42112A inhibits the reaction [[AGT protein co-treated with the compound] results in increased NAD(P)H oxidase H2O2-forming activity], in Brain, Cell Line, Tumor (PMID 25446015)
- PD 123319 inhibits the reaction [CGP 42112A inhibits the reaction [[AGT protein co-treated with the compound] results in increased NAD(P)H oxidase H2O2-forming activity]], in Brain, Cell Line, Tumor (PMID 25446015)
- the compound results in increased NAD(P)H oxidase H2O2-forming activity, in Brain, Cell Line, Tumor (PMID 25446015)
- Febuxostat inhibits the reaction [the compound results in increased negative regulation of ATP biosynthetic process], in Neural Stem Cells, Cell Line, Tumor (PMID 29107957)
- GOT2 protein promotes the reaction [Febuxostat inhibits the reaction [the compound results in increased negative regulation of ATP biosynthetic process]], in Neural Stem Cells, Cell Line, Tumor (PMID 29107957)
- [[lipopolysaccharide, E. coli O26-B6 co-treated with IFNG protein] results in increased susceptibility to the compound] which results in increased negative regulation of ATP biosynthetic process, in Microglia, Cells, Cultured (PMID 30686998)
- the compound results in increased negative regulation of ATP biosynthetic process, in Neural Stem Cells, Cell Line, Tumor (PMID 29107957)
- [the compound results in increased susceptibility to [lipopolysaccharide, E. coli O26-B6 co-treated with IFNG protein]] which results in increased negative regulation of ATP biosynthetic process, in Neuroglia, Cells, Cultured (PMID 30686998)
- the compound results in increased negative regulation of brood size (PMID 32937126)
- 7-Ala-angiotensin (1-7) inhibits the reaction [angiotensin I (1-7) inhibits the reaction [the compound results in increased negative regulation of cell population proliferation]], in Brain, Neurons, Cell Line (PMID 29665408)
- AKT activator SC79 inhibits the reaction [the compound results in increased negative regulation of cell population proliferation], in Dopaminergic Neurons, Cells, Cultured (PMID 31342299)
- angiotensin I (1-7) inhibits the reaction [the compound results in increased negative regulation of cell population proliferation], in Brain, Neurons, Cell Line (PMID 29665408)
- [lipopolysaccharide, E. coli O26-B6 co-treated with IFNG protein] promotes the reaction [the compound results in increased negative regulation of cell population proliferation], in Neuroglia, Cells, Cultured (PMID 30686998)
- Luteolin inhibits the reaction [the compound results in increased negative regulation of cell population proliferation], in Microglia, Cell Line, Transformed (PMID 30207190)
- the compound promotes the reaction [Polystyrenes results in increased negative regulation of cell population proliferation], in Myoblasts, Cell Line (PMID 39551124)
- the compound results in increased negative regulation of cell population proliferation, in Brain, Neurons, Cell Line (PMID 29665408)
- the compound results in increased negative regulation of cell population proliferation, in Dopaminergic Neurons, Cell Line (PMID 29458170)
- the compound results in increased negative regulation of cell population proliferation, in Neuroglia, Cells, Cultured (PMID 30686998)
- the compound results in increased negative regulation of cell population proliferation, in Microglia, Cell Line, Transformed (PMID 30207190)
- the compound results in increased negative regulation of cellular metabolic process, in Neurons, Hybrid Cells, Mitochondria (PMID 28774849)
- Minocycline inhibits the reaction [the compound results in increased negative regulation of glutathione biosynthetic process], in Brain, Hippocampus, Cerebral Cortex (PMID 33402167)
- pexidartinib inhibits the reaction [the compound results in increased negative regulation of glutathione biosynthetic process], in Brain, Hippocampus, Cerebral Cortex (PMID 33402167)
- the compound results in increased negative regulation of glutathione biosynthetic process, in Brain, Hippocampus, Cerebral Cortex (PMID 33402167)
- the compound results in increased negative regulation of hh target transcription factor activity, in NIH 3T3 Cells (PMID 30818834)
- PQQ Cofactor inhibits the reaction [the compound results in increased negative regulation of locomotion involved in locomotory behavior], in Brain (PMID 32860006)
- the compound results in increased negative regulation of locomotion involved in locomotory behavior, in Brain (PMID 32860006)
- [[lipopolysaccharide, E. coli O26-B6 co-treated with IFNG protein] results in increased susceptibility to the compound] which results in increased negative regulation of microglial cell activation, in Microglia, Cells, Cultured (PMID 30686998)
- [the compound co-treated with Antimycin A] results in increased negative regulation of mitochondrial ATP synthesis coupled electron transport, in Muscle, Skeletal, Muscle Cells, Cell Line (PMID 34302933)
- [the compound affects the susceptibility to Arsenic Trioxide] which results in increased negative regulation of mitochondrial electron transport, NADH to ubiquinone, in Hepatocytes, Cell Line (PMID 29095437)
- the compound results in increased negative regulation of mitochondrial electron transport, NADH to ubiquinone, in Liver (PMID 32937126)
- FMC1 gene mutant form inhibits the reaction [the compound results in increased negative regulation of mitochondrial membrane potential], in Mesencephalon, Mitochondria (PMID 29371327)
- the compound results in increased negative regulation of mitochondrial membrane potential, in Mesencephalon (PMID 29371327)
- [lipopolysaccharide, E. coli O26-B6 co-treated with IFNG protein] promotes the reaction [the compound results in increased negative regulation of phagocytosis], in Microglia, Cells, Cultured (PMID 30686998)
- the compound results in increased negative regulation of phagocytosis, in Neuroglia, Cells, Cultured (PMID 30686998)
- 7-Ala-angiotensin (1-7) inhibits the reaction [angiotensin I (1-7) inhibits the reaction [the compound results in increased negative regulation of superoxide dismutase activity]], in Brain, Neurons, Cell Line (PMID 29665408)
- angiotensin I (1-7) inhibits the reaction [the compound results in increased negative regulation of superoxide dismutase activity], in Brain, Neurons, Cell Line (PMID 29665408)
- the compound results in increased negative regulation of superoxide dismutase activity, in Brain, Neurons, Cell Line (PMID 29665408)
- (11R,13S,17S)-11-(1,3-benzodioxol-5-yl)-17-hydroxy-13-methyl-17-prop-1-ynyl-1,2,6,7,8,11,12,14,15,16-decahydrocyclopenta(a)phenanthren-3-one inhibits the reaction [the compound results in increased neuron death], in Pars Compacta, Dopaminergic Neurons (PMID 38960072)
- [Bilirubin co-treated with Cannabidiol] inhibits the reaction [the compound results in increased neuron death], in Embryo, Mammalian, Mesencephalon, Dopaminergic Neurons (PMID 32033040)
- Curcumin inhibits the reaction [the compound results in increased neuron death], in Cerebellum, Purkinje Cells (PMID 31714633)
- oleuropein inhibits the reaction [the compound results in increased neuron death], in Pars Compacta, Dopaminergic Neurons (PMID 36774383)
- oleuropein inhibits the reaction [[the compound results in increased neuron death] which results in decreased expression of TH protein], in Pars Compacta, Dopaminergic Neurons (PMID 36774383)
- the compound results in increased neuron death, in Cerebellum, Purkinje Cells (PMID 31714633)
- the compound results in increased neuron death, in Embryo, Mammalian, Mesencephalon, Dopaminergic Neurons (PMID 32033040)
- the compound results in increased neuron death, in Pars Compacta, Dopaminergic Neurons (PMID 36774383, 38960072)
- [the compound results in increased neuron death] which results in decreased expression of TH protein, in Pars Compacta, Dopaminergic Neurons (PMID 36774383)
- the compound results in increased neuron intrinsic apoptotic signaling pathway in response to endoplasmic reticulum stress, in Neural Stem Cells, Cell Line, Tumor (PMID 25428620)
- salubrinal inhibits the reaction [the compound results in increased neuron intrinsic apoptotic signaling pathway in response to endoplasmic reticulum stress], in Neural Stem Cells, Cell Line, Tumor (PMID 25428620)
- Quercetin inhibits the reaction [the compound results in decreased neuron projection development], in Corpus Striatum, Dopaminergic Neurons (PMID 35822592)
- the compound results in decreased neuron projection development, in Corpus Striatum, Dopaminergic Neurons (PMID 35822592)
- [Cannabidiol co-treated with Bilirubin] inhibits the reaction [the compound results in decreased neuron projection extension], in Embryo, Mammalian, Mesencephalon, Dopaminergic Neurons (PMID 32033040)
- exoenzyme C3, Clostridium botulinum inhibits the reaction [the compound results in decreased neuron projection extension], in Embryo, Mammalian, Mesencephalon, Cells, Cultured (PMID 30769001)
- the compound results in decreased neuron projection extension, in Embryo, Mammalian, Mesencephalon, Cells, Cultured (PMID 30769001)
- the compound results in decreased neuron projection extension, in Embryo, Mammalian, Mesencephalon, Dopaminergic Neurons (PMID 32033040)
- Simvastatin inhibits the reaction [the compound results in decreased neuron projection extension], in Embryo, Mammalian, Mesencephalon, Cells, Cultured (PMID 30769001)
- the compound affects neutrophil homeostasis, in Blood, Neutrophils (PMID 28903492)
- Curcumin inhibits the reaction [[the compound affects nitric oxide metabolic process] which results in increased abundance of Nitric Oxide], in Cerebellum (PMID 31714633)
- the compound affects nitric oxide metabolic process, in Cerebellum (PMID 31714633)
- [the compound affects nitric oxide metabolic process] which results in increased abundance of Nitric Oxide, in Cerebellum (PMID 31714633)
- the compound results in decreased norepinephrine biosynthetic process, in Brain (PMID 25481089)
- carbidopa, levodopa drug combination inhibits the reaction [[the compound affects norepinephrine metabolic process] which results in decreased abundance of Norepinephrine], in Brain (PMID 31820278)
- [Curcumin co-treated with Niacin co-treated with ZM 241385] inhibits the reaction [[the compound affects norepinephrine metabolic process] which results in decreased abundance of Norepinephrine], in Brain (PMID 31820278)
- Curcumin inhibits the reaction [[the compound affects norepinephrine metabolic process] which results in decreased abundance of Norepinephrine], in Brain (PMID 31820278)
- Niacin inhibits the reaction [[the compound affects norepinephrine metabolic process] which results in decreased abundance of Norepinephrine], in Brain (PMID 31820278)
- the compound affects norepinephrine metabolic process, in Brain (PMID 31820278)
- [the compound affects norepinephrine metabolic process] which results in decreased abundance of Norepinephrine, in Brain (PMID 31820278)
- ZM 241385 inhibits the reaction [[the compound affects norepinephrine metabolic process] which results in decreased abundance of Norepinephrine], in Brain (PMID 31820278)
- the compound affects the reaction [A gene mutant form affects pigmentation], in Animal Fur (PMID 32937126)
- [the compound results in decreased methylation of A gene mutant form] which affects pigmentation, in Animal Fur (PMID 32937126)
- AKT activator SC79 inhibits the reaction [the compound results in increased positive regulation of apoptotic process], in Dopaminergic Neurons, Cells, Cultured (PMID 31342299)
- Minocycline inhibits the reaction [the compound results in increased positive regulation of apoptotic process], in Brain, Hippocampus, Cerebral Cortex, Neurons (PMID 33402167)
- pexidartinib inhibits the reaction [the compound results in increased positive regulation of apoptotic process], in Brain, Hippocampus, Cerebral Cortex, Neurons (PMID 33402167)
- the compound inhibits the reaction [Arsenic Trioxide results in increased positive regulation of apoptotic process], in Hepatocytes, Cell Line (PMID 29095437)
- the compound results in increased positive regulation of apoptotic process, in Dopaminergic Neurons, Cells, Cultured (PMID 31342299)
- the compound results in increased positive regulation of apoptotic process, in Brain, Hippocampus, Cerebral Cortex, Neurons (PMID 33402167)
- Ammonium Chloride promotes the reaction [the compound results in increased positive regulation of autophagosome assembly], in Dopaminergic Neurons, Hybrid Cells (PMID 26031332)

Compound: Rotenone (MeSH D012402)
